MNXR121108: reaction in the MetaNetX namespace

Reaction: (2-aminobenzoyl)acetate + H(+) + O2 + NADPH = 2-(hydroxylamino)benzoylacetate + NADP(+) + H2O
Mass and charge balanced.
EC numbers: 1.14.13

The same reaction in each source database:
- MetaCyc RXN-17712: (2-aminobenzoyl)acetate + dioxygen + NADPH + H+ => 2-(hydroxylamino)benzoylacetate + H2O + NADP+
- ModelSEED rxn48502: NADPH + O2 + H+ + (2-aminobenzoyl)acetate = H2O + NADP + 2-(hydroxylamino)benzoylacetate
